Air Pollutants (part 7 of 49)
Mus musculus, Comparative Toxicogenomics Database, MeSH D000393

- [Air Pollutants results in increased abundance of Particulate Matter] which results in increased expression of CCR1 mRNA (PMID 36008994)
- [Air Pollutants results in increased abundance of Soot] which results in increased expression of CCR1 mRNA (PMID 34911549)
- [Air Pollutants results in increased abundance of Ozone] which results in decreased expression of CCR1L1 mRNA (PMID 27106289)
- [Air Pollutants results in increased abundance of [Ozone co-treated with Soot]] which results in decreased expression of CCR2 mRNA (PMID 34911549)
- [Air Pollutants results in increased abundance of Particulate Matter] which affects the expression of CCR2 mRNA (PMID 29883952)
- [Air Pollutants results in increased abundance of Particulate Matter] which results in increased expression of CCR2 mRNA (PMID 39002939)
- [Air Pollutants results in increased abundance of Ozone] which results in decreased expression of CCR3 mRNA (PMID 27106289)
- [Air Pollutants results in increased abundance of [Ozone co-treated with Soot]] which results in decreased expression of CCR7 mRNA (PMID 34911549)
- [Air Pollutants results in increased abundance of Ozone] which results in decreased expression of CCR7 mRNA (PMID 34911549)
- [Air Pollutants results in increased abundance of [Ozone co-treated with Soot]] which results in decreased expression of CCRL2 mRNA (PMID 34911549)
- [Air Pollutants results in increased abundance of Ozone] which results in decreased expression of CCRL2 mRNA (PMID 27106289, 34911549)
- [Air Pollutants results in increased abundance of Particulate Matter] which results in increased expression of CCRL2 mRNA (PMID 36008994)
- [Air Pollutants results in increased abundance of Particulate Matter] which results in increased expression of CCSAP mRNA (PMID 32579111)
- [Air Pollutants results in increased abundance of [Ozone co-treated with Soot]] which results in increased expression of CCT3 mRNA (PMID 34911549)
- [Air Pollutants results in increased abundance of [Ozone co-treated with Soot]] which results in increased expression of CCT7 mRNA (PMID 34911549)
- [Air Pollutants results in increased abundance of [Ozone co-treated with Soot]] which results in increased expression of CD101 mRNA (PMID 34911549)
- [Air Pollutants results in increased abundance of Ozone] which results in increased expression of CD101 mRNA (PMID 34911549)
- [Air Pollutants results in increased abundance of Soot] which results in increased expression of CD101 mRNA (PMID 34911549)
- [Air Pollutants results in increased abundance of [Ozone co-treated with Soot]] which results in increased expression of CD109 mRNA (PMID 34911549)
- [Air Pollutants results in increased abundance of Ozone] which results in increased expression of CD109 mRNA (PMID 34911549)
- [Air Pollutants results in increased abundance of Particulate Matter] which results in decreased expression of CD109 mRNA (PMID 36008994)
- [Air Pollutants results in increased abundance of [Ozone co-treated with Soot]] which results in increased expression of CD14 mRNA (PMID 34911549)
- [Air Pollutants results in increased abundance of Ozone] which results in increased expression of CD14 mRNA (PMID 34911549)
- [Air Pollutants results in increased abundance of Particulate Matter] which results in increased expression of CD14 mRNA (PMID 20932730)
- Plant Preparations inhibits the reaction [Air Pollutants results in increased expression of CD14 mRNA] (PMID 21030725)
- Polyphenols inhibits the reaction [[Air Pollutants results in increased abundance of Particulate Matter] which results in increased expression of CD14 mRNA] (PMID 20932730)
- [[Air Pollutants results in increased abundance of Particulate Matter] which co-treated with Ovalbumin] results in increased expression of CD163 mRNA (PMID 32846909)
- [Air Pollutants results in increased abundance of Particulate Matter] which results in increased expression of CD163L1 mRNA (PMID 29883952)
- [Air Pollutants results in increased abundance of [Ozone co-treated with Soot]] which results in increased expression of CD164L2 mRNA (PMID 34911549)
- [Air Pollutants results in increased abundance of Ozone] which results in increased expression of CD164L2 mRNA (PMID 34911549)
- [Air Pollutants results in increased abundance of Soot] which results in increased expression of CD177 mRNA (PMID 34911549)
- [Air Pollutants results in increased abundance of Particulate Matter] which results in increased expression of CD19 mRNA (PMID 34416640)
- [Air Pollutants results in increased abundance of Particulate Matter] which results in increased expression of CD19 protein (PMID 34416640)
- [Air Pollutants results in increased abundance of Particulate Matter] which results in decreased expression of CD1D1 mRNA (PMID 34356074)
- [Air Pollutants results in increased abundance of [Ozone co-treated with Soot]] which results in decreased expression of CD2 mRNA (PMID 34911549)
- [Air Pollutants results in increased abundance of Ozone] which results in decreased expression of CD2 mRNA (PMID 34911549)
- [Air Pollutants results in increased abundance of Ozone] which results in decreased expression of CD200 mRNA (PMID 34911549)
- [Air Pollutants results in increased abundance of [Ozone co-treated with Soot]] which results in increased expression of CD200R1 mRNA (PMID 34911549)
- [Air Pollutants results in increased abundance of Ozone] which results in increased expression of CD200R1 mRNA (PMID 34911549)
- [Air Pollutants results in increased abundance of [Ozone co-treated with Soot]] which results in increased expression of CD200R4 mRNA (PMID 34911549)
- [Air Pollutants results in increased abundance of Ozone] which results in increased expression of CD200R4 mRNA (PMID 34911549)
- [Air Pollutants results in increased abundance of Particulate Matter] which results in decreased expression of CD200R4 mRNA (PMID 32579111)
- [Air Pollutants results in increased abundance of [Ozone co-treated with Soot]] which results in decreased expression of CD207 mRNA (PMID 34911549)
- [Air Pollutants results in increased abundance of Ozone] which results in decreased expression of CD207 mRNA (PMID 34911549)
- [Air Pollutants results in increased abundance of Particulate Matter] which results in increased expression of CD207 mRNA (PMID 32846909)
- [Air Pollutants results in increased abundance of [Ozone co-treated with Soot]] which results in decreased expression of CD209A mRNA (PMID 34911549)
- [Air Pollutants results in increased abundance of Ozone] which results in decreased expression of CD209A mRNA (PMID 34911549)
- [Air Pollutants results in increased abundance of [Ozone co-treated with Soot]] which results in decreased expression of CD209B mRNA (PMID 34911549)
- [Air Pollutants results in increased abundance of Ozone] which results in decreased expression of CD209B mRNA (PMID 34911549)
- [Air Pollutants results in increased abundance of Ozone] which results in increased expression of CD209B mRNA (PMID 27106289)
- [Air Pollutants results in increased abundance of [Ozone co-treated with Soot]] which results in decreased expression of CD22 mRNA (PMID 34911549)
- [Air Pollutants results in increased abundance of Particulate Matter] which results in increased expression of CD22 mRNA (PMID 34416640)
- [Air Pollutants results in increased abundance of Particulate Matter] which results in increased expression of CD22 protein (PMID 34416640)
- [Air Pollutants results in increased abundance of Soot] which results in increased expression of CD244A mRNA (PMID 34911549)
- [Air Pollutants results in increased abundance of [Ozone co-treated with Soot]] which results in decreased expression of CD247 mRNA (PMID 34911549)
- [Air Pollutants results in increased abundance of Ozone] which results in decreased expression of CD247 mRNA (PMID 34911549)
- [Air Pollutants results in increased abundance of Particulate Matter] which results in decreased expression of CD24A mRNA (PMID 36008994)
- [Air Pollutants results in increased abundance of [Ozone co-treated with Soot]] which results in decreased expression of CD27 mRNA (PMID 34911549)
- [Air Pollutants results in increased abundance of Ozone] which results in decreased expression of CD27 mRNA (PMID 34911549)
- [Air Pollutants results in increased abundance of [Ozone co-treated with Soot]] which results in decreased expression of CD274 mRNA (PMID 34911549)
- [Air Pollutants results in increased abundance of Particulate Matter] which results in increased expression of CD274 mRNA (PMID 36008994)
- [Air Pollutants results in increased abundance of [Ozone co-treated with Soot]] which results in increased expression of CD276 mRNA (PMID 34911549)
- [Air Pollutants results in increased abundance of Ozone] which results in increased expression of CD276 mRNA (PMID 34911549)
- [Air Pollutants results in increased abundance of [Ozone co-treated with Soot]] which results in decreased expression of CD28 mRNA (PMID 34911549)
- [Air Pollutants results in increased abundance of Particulate Matter] which results in decreased expression of CD28 mRNA (PMID 36008994)
- [Air Pollutants results in increased abundance of Ozone] which results in increased expression of CD2BP2 mRNA (PMID 34911549)
- [Air Pollutants results in increased abundance of [Ozone co-treated with Soot]] which results in decreased expression of CD300A mRNA (PMID 34911549)
- [Air Pollutants results in increased abundance of Particulate Matter] which results in increased expression of CD300C2 mRNA (PMID 32579111)
- [Air Pollutants results in increased abundance of Particulate Matter] which results in decreased expression of CD300LB mRNA (PMID 29883952)
- [Air Pollutants results in increased abundance of [Ozone co-treated with Soot]] which results in decreased expression of CD300LD mRNA (PMID 34911549)
- [Air Pollutants results in increased abundance of Soot] which results in increased expression of CD300LD mRNA (PMID 34911549)
- [Air Pollutants results in increased abundance of [Ozone co-treated with Soot]] which results in decreased expression of CD300LD3 mRNA (PMID 34911549)
- [Air Pollutants results in increased abundance of [Ozone co-treated with Soot]] which results in increased expression of CD300LF mRNA (PMID 34911549)
- [Air Pollutants results in increased abundance of Ozone] which results in increased expression of CD300LF mRNA (PMID 34911549)
- [Air Pollutants results in increased abundance of Soot] which results in increased expression of CD300LF mRNA (PMID 34911549)
- [Air Pollutants results in increased abundance of [Ozone co-treated with Soot]] which results in decreased expression of CD300LG mRNA (PMID 34911549)
- [Air Pollutants results in increased abundance of Ozone] which results in decreased expression of CD300LG mRNA (PMID 34911549)
- [Air Pollutants results in increased abundance of [Ozone co-treated with Soot]] which results in increased expression of CD302 mRNA (PMID 34911549)
- [Air Pollutants results in increased abundance of Ozone] which results in increased expression of CD302 mRNA (PMID 34911549)
- [Air Pollutants results in increased abundance of [Ozone co-treated with Soot]] which results in increased expression of CD320 mRNA (PMID 34911549)
- [Air Pollutants results in increased abundance of [Ozone co-treated with Soot]] which results in decreased expression of CD34 mRNA (PMID 34911549)
- [Air Pollutants results in increased abundance of [Ozone co-treated with Soot]] which results in decreased expression of CD36 mRNA (PMID 34911549)
- [Air Pollutants results in increased abundance of Particulate Matter] which results in decreased expression of CD36 mRNA (PMID 36858098)
- [Air Pollutants results in increased abundance of Particulate Matter] which results in increased expression of CD36 protein (PMID 39002939)
- [Air Pollutants results in increased abundance of [Ozone co-treated with Soot]] which results in decreased expression of CD37 mRNA (PMID 34911549)
- [Air Pollutants results in increased abundance of Ozone] which results in decreased expression of CD37 mRNA (PMID 34911549)
- [Air Pollutants results in increased abundance of [Ozone co-treated with Soot]] which results in decreased expression of CD3D mRNA (PMID 34911549)
- [Air Pollutants results in increased abundance of Ozone] which results in decreased expression of CD3D mRNA (PMID 34911549)
- [Air Pollutants results in increased abundance of [Ozone co-treated with Soot]] which results in decreased expression of CD3E mRNA (PMID 34911549)
- [Air Pollutants results in increased abundance of Ozone] which results in decreased expression of CD3E mRNA (PMID 34911549)
- [Air Pollutants results in increased abundance of [Ozone co-treated with Soot]] which results in decreased expression of CD3G mRNA (PMID 34911549)
- [Air Pollutants results in increased abundance of Ozone] which results in decreased expression of CD3G mRNA (PMID 34911549)
- [Air Pollutants results in increased abundance of Particulate Matter] which results in increased expression of CD3G mRNA (PMID 32846909)
- [Air Pollutants results in increased abundance of [Ozone co-treated with Soot]] which results in decreased expression of CD4 mRNA (PMID 34911549)
- [Air Pollutants results in increased abundance of Ozone] which results in decreased expression of CD4 mRNA (PMID 34911549)
- [Air Pollutants results in increased abundance of Particulate Matter] which results in increased expression of CD40 mRNA (PMID 36008994)
- [Air Pollutants results in increased abundance of Ozone] which results in increased expression of CD44 mRNA (PMID 34911549)
- [Air Pollutants results in increased abundance of Particulate Matter] which results in increased expression of CD44 mRNA (PMID 30682754)
- [Air Pollutants results in increased abundance of Soot] which results in increased expression of CD44 mRNA (PMID 34911549)
- [Air Pollutants results in increased abundance of [Ozone co-treated with Soot]] which results in decreased expression of CD47 mRNA (PMID 34911549)
- [Air Pollutants results in increased abundance of Ozone] which results in decreased expression of CD47 mRNA (PMID 34911549)
- [Air Pollutants results in increased abundance of [Ozone co-treated with Soot]] which results in decreased expression of CD48 mRNA (PMID 34911549)
- [Air Pollutants results in increased abundance of Ozone] which results in decreased expression of CD48 mRNA (PMID 34911549)
- [Air Pollutants results in increased abundance of [Ozone co-treated with Soot]] which results in decreased expression of CD52 mRNA (PMID 34911549)
- [Air Pollutants results in increased abundance of Ozone] which results in decreased expression of CD52 mRNA (PMID 34911549)
- [Air Pollutants results in increased abundance of [Ozone co-treated with Soot]] which results in decreased expression of CD53 mRNA (PMID 34911549)
- [Air Pollutants results in increased abundance of Particulate Matter] which results in increased expression of CD53 mRNA (PMID 32579111)
- [Air Pollutants results in increased abundance of Soot] which results in increased expression of CD53 mRNA (PMID 34911549)
- [Air Pollutants results in increased abundance of [Ozone co-treated with Soot]] which results in increased expression of CD55B mRNA (PMID 34911549)
- [Air Pollutants results in increased abundance of Particulate Matter] which results in increased expression of CD5L mRNA (PMID 34356074)
- [Air Pollutants results in increased abundance of [Ozone co-treated with Soot]] which results in decreased expression of CD6 mRNA (PMID 34911549)
- [Air Pollutants results in increased abundance of [Ozone co-treated with Soot]] which results in increased expression of CD63 mRNA (PMID 34911549)
- [Air Pollutants results in increased abundance of Particulate Matter] which results in increased expression of CD63 mRNA (PMID 32579111)
- [Air Pollutants results in increased abundance of [Ozone co-treated with Soot]] which results in increased expression of CD68 mRNA (PMID 34911549)
- [Air Pollutants results in increased abundance of Ozone] which results in increased expression of CD68 mRNA (PMID 34911549)
- [Air Pollutants results in increased abundance of Soot] which results in increased expression of CD68 mRNA (PMID 34911549)
- [Air Pollutants results in increased abundance of [Ozone co-treated with Soot]] which results in decreased expression of CD69 mRNA (PMID 34911549)
- [Air Pollutants results in increased abundance of Particulate Matter] which results in increased expression of CD69 mRNA (PMID 36008994)
- [Air Pollutants results in increased abundance of Ozone] which results in decreased expression of CD72 mRNA (PMID 34911549)
- [Air Pollutants results in increased abundance of Particulate Matter] which results in increased expression of CD72 mRNA (PMID 34416640)
- [Air Pollutants results in increased abundance of [Ozone co-treated with Soot]] which results in decreased expression of CD74 mRNA (PMID 34911549)
- [Air Pollutants results in increased abundance of Ozone] which results in decreased expression of CD74 mRNA (PMID 34911549)
- [Air Pollutants results in increased abundance of [Ozone co-treated with Soot]] which results in decreased expression of CD79A mRNA (PMID 34911549)
- [Air Pollutants results in increased abundance of Ozone] which results in decreased expression of CD79A mRNA (PMID 34911549)
- [Air Pollutants results in increased abundance of [Ozone co-treated with Soot]] which results in decreased expression of CD79B mRNA (PMID 34911549)
- [Air Pollutants results in increased abundance of Particulate Matter] which results in increased expression of CD80 mRNA (PMID 34416640, 36008994)
- [Air Pollutants results in increased abundance of Particulate Matter] which results in decreased expression of CD81 mRNA (PMID 34416640)
- [Air Pollutants results in increased abundance of Particulate Matter] which results in increased expression of CD81 protein (PMID 34416640)
- [Air Pollutants results in increased abundance of Particulate Matter] which results in increased expression of CD83 mRNA (PMID 36008994)
- [Air Pollutants results in increased abundance of [Ozone co-treated with Soot]] which results in decreased expression of CD84 mRNA (PMID 34911549)
- [Air Pollutants results in increased abundance of Ozone] which results in increased expression of CD84 mRNA (PMID 34911549)
- [Air Pollutants results in increased abundance of Particulate Matter] which results in increased expression of CD84 mRNA (PMID 32579111)
- [Air Pollutants results in increased abundance of Soot] which results in increased expression of CD84 mRNA (PMID 34911549)
- [Air Pollutants results in increased abundance of Particulate Matter] which results in decreased expression of CD86 mRNA (PMID 29883952)
- [Air Pollutants results in increased abundance of [Ozone co-treated with Soot]] which results in decreased expression of CD8A mRNA (PMID 34911549)
- [Air Pollutants results in increased abundance of [Ozone co-treated with Soot]] which results in decreased expression of CD8B1 mRNA (PMID 34911549)
- [Air Pollutants results in increased abundance of Particulate Matter] which results in increased expression of CD8B1 mRNA (PMID 34416640)
- [Air Pollutants results in increased abundance of [Ozone co-treated with Soot]] which results in decreased expression of CD93 mRNA (PMID 34911549)
- [Air Pollutants results in increased abundance of [Ozone co-treated with Soot]] which results in decreased expression of CDC14A mRNA (PMID 34911549)
- [Air Pollutants results in increased abundance of Ozone] which results in decreased expression of CDC14A mRNA (PMID 27106289, 34911549)
- [Air Pollutants results in increased abundance of [Ozone co-treated with Soot]] which results in increased expression of CDC20 mRNA (PMID 34911549)
- [Air Pollutants results in increased abundance of Ozone] which results in increased expression of CDC20 mRNA (PMID 27106289, 34911549)
- [Air Pollutants results in increased abundance of Particulate Matter] which results in decreased expression of CDC20 mRNA (PMID 36008994)
- [Air Pollutants results in increased abundance of Particulate Matter] which results in increased expression of CDC20 mRNA (PMID 34356074)
- [Air Pollutants results in increased abundance of [Ozone co-treated with Soot]] which results in increased expression of CDC20B mRNA (PMID 34911549)
- [Air Pollutants results in increased abundance of Ozone] which results in increased expression of CDC20B mRNA (PMID 34911549)
- [Air Pollutants results in increased abundance of [Ozone co-treated with Soot]] which results in increased expression of CDC25A mRNA (PMID 34911549)
- [Air Pollutants results in increased abundance of Ozone] which results in increased expression of CDC25B mRNA (PMID 34911549)
- [Air Pollutants results in increased abundance of [Ozone co-treated with Soot]] which results in increased expression of CDC25C mRNA (PMID 34911549)
- [Air Pollutants results in increased abundance of Ozone] which results in increased expression of CDC25C mRNA (PMID 27106289, 34911549)
- [Air Pollutants results in increased abundance of Particulate Matter] which results in decreased expression of CDC25C mRNA (PMID 36008994)
- [Air Pollutants results in increased abundance of [Ozone co-treated with Soot]] which results in increased expression of CDC34 mRNA (PMID 34911549)
- [Air Pollutants results in increased abundance of Ozone] which results in increased expression of CDC42BPA mRNA (PMID 27106289)
- [Air Pollutants results in increased abundance of Particulate Matter] which results in increased expression of CDC42BPB mRNA (PMID 32579111)
- [Air Pollutants results in increased abundance of [Ozone co-treated with Soot]] which results in decreased expression of CDC42EP1 mRNA (PMID 34911549)
- [Air Pollutants results in increased abundance of [Ozone co-treated with Soot]] which results in decreased expression of CDC42EP2 mRNA (PMID 34911549)
- [Air Pollutants results in increased abundance of [Ozone co-treated with Soot]] which results in decreased expression of CDC42EP4 mRNA (PMID 34911549)
- [Air Pollutants results in increased abundance of [Ozone co-treated with Soot]] which results in increased expression of CDC45 mRNA (PMID 34911549)
- [Air Pollutants results in increased abundance of Ozone] which results in increased expression of CDC45 mRNA (PMID 27106289, 34911549)
- [Air Pollutants results in increased abundance of [Ozone co-treated with Soot]] which results in increased expression of CDC6 mRNA (PMID 34911549)
- [Air Pollutants results in increased abundance of Ozone] which results in increased expression of CDC6 mRNA (PMID 27106289, 34911549)
- [Air Pollutants results in increased abundance of Particulate Matter] which results in decreased expression of CDC6 mRNA (PMID 36008994)
- [Air Pollutants results in increased abundance of [Ozone co-treated with Soot]] which results in increased expression of CDCA2 mRNA (PMID 34911549)
- [Air Pollutants results in increased abundance of Ozone] which results in increased expression of CDCA2 mRNA (PMID 27106289, 34911549)
- [Air Pollutants results in increased abundance of Particulate Matter] which results in decreased expression of CDCA2 mRNA (PMID 36008994)
- [Air Pollutants results in increased abundance of [Ozone co-treated with Soot]] which results in increased expression of CDCA3 mRNA (PMID 34911549)
- [Air Pollutants results in increased abundance of Ozone] which results in increased expression of CDCA3 mRNA (PMID 27106289, 34911549)
- [Air Pollutants results in increased abundance of Particulate Matter] which results in decreased expression of CDCA3 mRNA (PMID 36008994)
- [Air Pollutants results in increased abundance of [Ozone co-treated with Soot]] which results in increased expression of CDCA5 mRNA (PMID 34911549)
- [Air Pollutants results in increased abundance of Ozone] which results in increased expression of CDCA5 mRNA (PMID 27106289, 34911549)
- [Air Pollutants results in increased abundance of [Ozone co-treated with Soot]] which results in increased expression of CDCA7 mRNA (PMID 34911549)
- [Air Pollutants results in increased abundance of Ozone] which results in increased expression of CDCA7 mRNA (PMID 34911549)
- [Air Pollutants results in increased abundance of Ozone] which results in increased expression of CDCA7L mRNA (PMID 34911549)
- [Air Pollutants results in increased abundance of Particulate Matter] which results in decreased expression of CDCA7L mRNA (PMID 36008994)
- [Air Pollutants results in increased abundance of [Ozone co-treated with Soot]] which results in increased expression of CDCA8 mRNA (PMID 34911549)
- [Air Pollutants results in increased abundance of Ozone] which results in increased expression of CDCA8 mRNA (PMID 27106289, 34911549)
- [Air Pollutants results in increased abundance of [Ozone co-treated with Soot]] which results in increased expression of CDH1 mRNA (PMID 34911549)
- [Air Pollutants results in increased abundance of Particulate Matter] which results in decreased expression of CDH1 protein (PMID 33780121)
- [Air Pollutants results in increased abundance of [Ozone co-treated with Soot]] which results in decreased expression of CDH11 mRNA (PMID 34911549)
- [Air Pollutants results in increased abundance of Ozone] which results in decreased expression of CDH11 mRNA (PMID 27106289)
- [Air Pollutants results in increased abundance of Particulate Matter] which results in increased expression of CDH13 mRNA (PMID 32579111)
- [Air Pollutants results in increased abundance of Particulate Matter] which results in increased expression of CDH16 mRNA (PMID 29883952)
- [Air Pollutants results in increased abundance of [Ozone co-treated with Soot]] which results in decreased expression of CDH2 mRNA (PMID 34911549)
- [Air Pollutants results in increased abundance of Ozone] which results in decreased expression of CDH2 mRNA (PMID 27106289, 34911549)
- [Air Pollutants results in increased abundance of Particulate Matter] which results in increased expression of CDH2 protein (PMID 33780121)
- [Air Pollutants results in increased abundance of [Ozone co-treated with Soot]] which results in increased expression of CDH24 mRNA (PMID 34911549)
- [Air Pollutants results in increased abundance of Ozone] which results in increased expression of CDH24 mRNA (PMID 34911549)
- [Air Pollutants results in increased abundance of Ozone] which results in decreased expression of CDH26 mRNA (PMID 34911549)
- [Air Pollutants results in increased abundance of Particulate Matter] which affects the expression of CDH26 mRNA (PMID 32636363)
- [Air Pollutants results in increased abundance of Particulate Matter] which results in increased expression of CDH4 mRNA (PMID 32579111)
- [Air Pollutants results in increased abundance of [Ozone co-treated with Soot]] which results in decreased expression of CDH5 mRNA (PMID 34911549)
- [Air Pollutants results in increased abundance of Ozone] which results in decreased expression of CDH5 mRNA (PMID 27106289)
- [Air Pollutants results in increased abundance of Particulate Matter] which results in increased expression of CDH5 mRNA (PMID 29883952)
- [Air Pollutants results in increased abundance of [Ozone co-treated with Soot]] which results in decreased expression of CDH6 mRNA (PMID 34911549)
- [Air Pollutants results in increased abundance of [Ozone co-treated with Soot]] which results in decreased expression of CDHR3 mRNA (PMID 34911549)
- [Air Pollutants results in increased abundance of [Ozone co-treated with Soot]] which results in increased expression of CDIN1 mRNA (PMID 34911549)
- [Air Pollutants results in increased abundance of Ozone] which results in increased expression of CDIN1 mRNA (PMID 34911549)
- [Air Pollutants results in increased abundance of Ozone] which results in increased expression of CDIPT mRNA (PMID 34911549)
- [Air Pollutants results in increased abundance of [Ozone co-treated with Soot]] which results in increased expression of CDK1 mRNA (PMID 34911549)
- [Air Pollutants results in increased abundance of Ozone] which results in increased expression of CDK1 mRNA (PMID 27106289, 34911549)
- [Air Pollutants results in increased abundance of Particulate Matter] which results in decreased expression of CDK1 mRNA (PMID 36008994, 38705039)
- [Air Pollutants results in increased abundance of Soot] which results in increased expression of CDK1 mRNA (PMID 34911549)
- [Air Pollutants results in increased abundance of Particulate Matter] which results in increased expression of CDK18 mRNA (PMID 32579111)
- [Air Pollutants results in increased abundance of Particulate Matter] which results in decreased expression of CDK5R1 mRNA (PMID 39002939)
- [Air Pollutants results in increased abundance of Particulate Matter] which results in increased expression of CDK5R2 mRNA (PMID 32579111)
- [Air Pollutants results in increased abundance of [Ozone co-treated with Soot]] which results in increased expression of CDK5RAP2 mRNA (PMID 34911549)
- [Air Pollutants results in increased abundance of Ozone] which results in increased expression of CDK5RAP2 mRNA (PMID 34911549)
- [Air Pollutants results in increased abundance of Particulate Matter] which results in increased expression of CDK6 mRNA (PMID 36008994)
- [Air Pollutants results in increased abundance of Particulate Matter] which results in decreased expression of CDKL2 mRNA (PMID 29883952)
- [Air Pollutants results in increased abundance of Ozone] which results in increased expression of CDKL5 mRNA (PMID 34911549)
- [Air Pollutants results in increased abundance of Particulate Matter] which results in increased expression of CDKL5 mRNA (PMID 39180775)
- [Air Pollutants results in increased abundance of Soot] which results in increased expression of CDKL5 mRNA (PMID 34911549)
